Pathway: IMP biosynthesis via de novo pathway
Organism: Methanothermobacter marburgensis (strain ATCC BAA-927 / DSM 2133 / JCM 14651 / NBRC 100331 / OCM 82 / Marburg) (Methanobacterium thermoautotrophicum)

Class: Purine metabolism

Sub-pathway: 5-amino-1-(5-phospho-D-ribosyl)imidazole from N(2)-formyl-N(1)-(5-phospho-D-ribosyl)glycinamide
Step 1 of 2: Phosphoribosylformylglycinamidine synthase subunit PurL, gene purL (MTBMA_c17610), UniProt P26500, EC 6.3.5.3
  N(2)-formyl-N(1)-(5-phospho-beta-D-ribosyl)glycinamide + L-glutamine + ATP + H2O = 2-formamido-N(1)-(5-O-phospho-beta-D-ribosyl)acetamidine + L-glutamate + ADP + phosphate + H(+) [RHEA:17129]
  Location: Cytoplasm
  Evidence for the pathway: by sequence model
